Pathway figure: Coupling of signal transduction and (default) pathways affecting mRNP formation and mRNA fate
Paper: Dynamic mRNP Remodeling in Response to Internal and External Stimuli. Kathi Zarnack, et al. Biomolecules. 2020 Sep;10(9):1310. PMC7565591, Figure 3
Automatic matches of the figure's words to Homo sapiens gene names (unchecked): TRAF6, DCP2, DCP1A, EDC4, XRN1

Caption: Coupling of signal transduction and (default) pathways affecting mRNP formation and mRNA fate. Stressful conditions and cytokines activate three canonical signaling pathways that primarily initiate mRNA transcription (through the IKK-NF-κB pathway) but simultaneously also promote mRNA decay and fast mRNA turnover (through the JNK and p38 MAPK pathways). The newly synthesized mRNAs are rapidly and efficiently unfolded and translated (right part) but can also be targeted for immediate decay by phosphorylation of prototypical RNA-binding proteins (RBPs) such as TTP, AUF1 and HUR1 (center). Decay proceeds stepwise through deadenylation, decapping and 5′ exonucleolysis (left part). The balance between mRNA translation and decay ensures fast and transient protein turnover in response to the above-mentioned triggers. Alternatively, mRNAs can transform into closed loop (circular) mRNPs or progressively fold into structures of higher complexity through liquid-liquid phase separation (LLPS) and formation of P-bodies or stress granules. These pathways allow mRNA storage and translational shut-off under unfavorable conditions. New studies now suggest that in addition to the (reversible) modifications of multiple RBPs, also the factors mediating decay, storage and higher-order assemblies of mRNPs are directly controlled by post-translational modifications, in particular phosphorylation by various protein kinases and non-degradative, K63-linked ubiquitin polymers by multifunctional E3 ligases such as TRAF6. For details and specific examples see text.
